iS_1188: Cofactor and Prosthetic Group Biosynthesis
Organism: Shigella flexneri 2a str. 2457T
214 reactions and 172 genes.

reaction | equation | compartment | EC | gene rule | PMID
ACPS1: Acyl-carrier protein synthase | Apoprotein + CoA -> Acyl carrier protein + H+ + Adenosine 3',5'-bisphosphate | cytosol | 2.7.8.7 | yhhU or acpS | -
ADCS: 4-amino-4-deoxychorismate synthase | Chorismate + L-Glutamine -> 4-amino-4-deoxychorismate + L-Glutamate | cytosol | 2.6.1.85 | pabA and pabB | -
ADCL: 4-aminobenzoate synthase | 4-amino-4-deoxychorismate -> 4-Aminobenzoate + H+ + Pyruvate | cytosol | 4.1.3.38 | pabC | -
DHPS2: Dihydropteroate synthase | 4-Aminobenzoate + 6-hydroxymethyl-dihydropterin pyrophosphate -> Dihydropteroate + Diphosphate | cytosol | 2.5.1.15 | folP | -
DHFS: Dihydrofolate synthase | ATP + Dihydropteroate + L-Glutamate -> ADP + 7,8-Dihydrofolate + H+ + Phosphate | cytosol | 6.3.2.12, 6.3.2.17 | folC | -
DHFR: Dihydrofolate reductase | 7,8-Dihydrofolate + H+ + NADPH <-> NADP+ + 5,6,7,8-Tetrahydrofolate | cytosol | 1.5.1.3 | ydgB or folA | -
DXPS: 1-deoxy-D-xylulose 5-phosphate synthase | Glyceraldehyde 3-phosphate + H+ + Pyruvate -> CO2 + 1-deoxy-D-xylulose 5-phosphate | cytosol | 2.2.1.7 | dxs | -
DXPRIi: 1-deoxy-D-xylulose reductoisomerase | 1-deoxy-D-xylulose 5-phosphate + H+ + NADPH -> 2-C-methyl-D-erythritol 4-phosphate + NADP+ | cytosol | 1.1.1.267 | yaeM | -
MEPCT: 2-C-methyl-D-erythritol 4-phosphate cytidylyltransferase | 2-C-methyl-D-erythritol 4-phosphate + CTP + H+ -> 4-(cytidine 5'-diphospho)-2-C-methyl-D-erythritol + Diphosphate | cytosol | 2.7.7.60 | ygbP | -
CDPMEK: 4-(cytidine 5'-diphospho)-2-C-methyl-D-erythritol kinase | 4-(cytidine 5'-diphospho)-2-C-methyl-D-erythritol + ATP -> 2-phospho-4-(cytidine 5'-diphospho)-2-C-methyl-D-erythritol + ADP + H+ | cytosol | 2.7.1.148 | ychB | -
MECDPS: 2-C-methyl-D-erythritol 2,4-cyclodiphosphate synthase | 2-phospho-4-(cytidine 5'-diphospho)-2-C-methyl-D-erythritol -> 2-C-methyl-D-erythritol 2,4-cyclodiphosphate + CMP | cytosol | 4.6.1.12 | ygbB | -
MECDPDH5: 2C-methyl-D-erythritol 2,4 cyclodiphosphate dehydratase | 2-C-methyl-D-erythritol 2,4-cyclodiphosphate + 2 Flavodoxin reduced + H+ -> 2 Flavodoxin semi oxidized + 1-hydroxy-2-methyl-2-(E)-butenyl 4-diphosphate + H2O | cytosol | - | (fldB and gcpE) or (fldA and gcpE) | -
DMPPS: 1-hydroxy-2-methyl-2-(E)-butenyl 4-diphosphate reductase (dmpp) | 1-hydroxy-2-methyl-2-(E)-butenyl 4-diphosphate + H+ + NADH -> Dimethylallyl diphosphate + H2O + NAD+ | cytosol | 1.17.1.2 | lytB | -
DMATT: Dimethylallyltranstransferase | Dimethylallyl diphosphate + Isopentenyl diphosphate -> Geranyl diphosphate + Diphosphate | cytosol | 2.5.1.1 | ispA | -
GRTT: Geranyltranstransferase | Geranyl diphosphate + Isopentenyl diphosphate -> Farnesyl diphosphate + Diphosphate | cytosol | 2.5.1.10 | ispA | -
HEMEOS: Heme O synthase | Farnesyl diphosphate + H2O + Protoheme -> Heme O + Diphosphate | cytosol | 2.5.1.- | cyoE | -
OCTDPS: Octaprenyl pyrophosphate synthase | Farnesyl diphosphate + 5 Isopentenyl diphosphate -> All-trans-Octaprenyl diphosphate + 5 Diphosphate | cytosol | 2.5.1.90 | ispB | -
DHNAOT4: 1,4-dihydroxy-2-naphthoate octaprenyltransferase | 1,4-Dihydroxy-2-naphthoate + H+ + All-trans-Octaprenyl diphosphate -> 2-Demethylmenaquinol 8 + CO2 + Diphosphate | cytosol | 2.5.1.74 | menA | -
AMMQLT8: S-adenosylmethione:2-demthylmenaquinole methyltransferase (menaquinone 8) | 2-Demethylmenaquinol 8 + S-Adenosyl-L-methionine -> S-Adenosyl-L-homocysteine + H+ + Menaquinol 8 | cytosol | 2.1.1.163 | ubiE | -
HBZOPT: Hydroxybenzoate octaprenyltransferase | 4-Hydroxybenzoate + All-trans-Octaprenyl diphosphate -> 3-Octaprenyl-4-hydroxybenzoate + Diphosphate | cytosol | 2.5.1.39 | ubiA | -
OPHBDC: Octaprenyl-hydroxybenzoate decarboxylase | 3-Octaprenyl-4-hydroxybenzoate + H+ -> 2-Octaprenylphenol + CO2 | cytosol | 4.1.1.98 | yigC and ubiX | -
OPHHX3: 2-Octaprenylphenol hydroxylase (anaerobic) | 2-Octaprenylphenol + 2 ATP + 3 H2O + NAD+ -> 2-Octaprenyl-6-hydroxyphenol + 2 ADP + 3 H+ + NADH + 2 Phosphate | cytosol | - | - | -
OHPHM: 2-octaprenyl-6-hydroxyphenol methylase | 2-Octaprenyl-6-hydroxyphenol + S-Adenosyl-L-methionine -> 2-Octaprenyl-6-methoxyphenol + S-Adenosyl-L-homocysteine + H+ | cytosol | 2.1.1.222 | ubiG | -
OMPHHX: 2-octaprenyl-6-methoxyphenol hydroxylase | 2-Octaprenyl-6-methoxyphenol + 0.5 O2 -> 2-Octaprenyl-6-methoxy-1,4-benzoquinol | cytosol | - | ubiH | -
OMBZLM: 2-Octaprenyl-6-methoxy-benzoquinol methylase | 2-Octaprenyl-6-methoxy-1,4-benzoquinol + S-Adenosyl-L-methionine -> 2-Octaprenyl-3-methyl-6-methoxy- 1,4-benzoquinol + S-Adenosyl-L-homocysteine + H+ | cytosol | 2.1.1.201 | ubiE | -
OMMBLHX: 2-Octaprenyl-3-methyl-6-methoxy-1,4-benzoquinol hydroxylase | 2-Octaprenyl-3-methyl-6-methoxy- 1,4-benzoquinol + 0.5 O2 -> 2-Octaprenyl-3-methyl-5-hydroxy-6-methoxy-1,4-benzoquinol | cytosol | - | yleB | -
DMQMT: 3-Dimethylubiquinonol 3-methyltransferase | 2-Octaprenyl-3-methyl-5-hydroxy-6-methoxy-1,4-benzoquinol + S-Adenosyl-L-methionine -> S-Adenosyl-L-homocysteine + H+ + Ubiquinol-8 | cytosol | 2.1.1.64 | ubiG | -
OMMBLHX3: 2-Octaprenyl-3-methyl-6-methoxy-1,4-benzoquinol hydroxylase (anaerobic) | 2-Octaprenyl-3-methyl-6-methoxy- 1,4-benzoquinol + 2 ATP + 3 H2O + NAD+ -> 2-Octaprenyl-3-methyl-5-hydroxy-6-methoxy-1,4-benzoquinol + 2 ADP + 3 H+ + NADH + 2 Phosphate | cytosol | - | - | -
OMPHHX3: 2-octaprenyl-6-methoxyphenol hydroxylase (anaerobic) | 2-Octaprenyl-6-methoxyphenol + 2 ATP + 3 H2O + NAD+ -> 2-Octaprenyl-6-methoxy-1,4-benzoquinol + 2 ADP + 3 H+ + NADH + 2 Phosphate | cytosol | - | - | -
OPHHX: 2-Octaprenylphenol hydroxylase | 2-Octaprenylphenol + 0.5 O2 -> 2-Octaprenyl-6-hydroxyphenol | cytosol | - | yigR | -
UDCPDPS: Undecaprenyl diphosphate synthase | Farnesyl diphosphate + 8 Isopentenyl diphosphate -> 8 Diphosphate + Undecaprenyl diphosphate | cytosol | 2.5.1.31 | yaeS | -
IPDDI: Isopentenyl-diphosphate D-isomerase | Isopentenyl diphosphate <-> Dimethylallyl diphosphate | cytosol | 5.3.3.2 | S3074 | -
IPDPS: 1-hydroxy-2-methyl-2-(E)-butenyl 4-diphosphate reductase (ipdp) | 1-hydroxy-2-methyl-2-(E)-butenyl 4-diphosphate + H+ + NADH -> H2O + Isopentenyl diphosphate + NAD+ | cytosol | 1.17.1.2 | lytB | -
MECDPDH2: 2C-methyl-D-erythritol 2,4 cyclodiphosphate dehydratase | 2-C-methyl-D-erythritol 2,4-cyclodiphosphate + NADH -> 1-hydroxy-2-methyl-2-(E)-butenyl 4-diphosphate + H2O + NAD+ | cytosol | - | gcpE | -
PDX5PS: Pyridoxine 5'-phosphate synthase | 1-deoxy-D-xylulose 5-phosphate + NAD+ + O-Phospho-4-hydroxy-L-threonine -> CO2 + 2 H2O + H+ + NADH + Pyridoxine 5'-phosphate + Phosphate | cytosol | - | pdxA and pdxJ | -
PDX5PO2: Pyridoxine 5'-phosphate oxidase (anaerboic | NAD+ + Pyridoxine 5'-phosphate -> H+ + NADH + Pyridoxal 5'-phosphate | cytosol | - | - | -
ALATA_D2: D-alanine transaminase | D-Alanine + Pyridoxal 5'-phosphate -> Pyridoxamine 5'-phosphate + Pyruvate | cytosol | - | glyA or ybjU | -
HYPOE: Hypothetical enyme | H2O + Pyridoxamine 5'-phosphate -> Phosphate + Pyridoxamine | cytosol | 3.1.3.74 | - | -
PYDAMK: Pyridoxamine kinase | ATP + Pyridoxamine -> ADP + H+ + Pyridoxamine 5'-phosphate | cytosol | 2.7.1.35 | pdxK | -
PYAM5PO: Pyridoxamine 5'-phosphate oxidase | H2O + O2 + Pyridoxamine 5'-phosphate -> Hydrogen peroxide + Ammonium + Pyridoxal 5'-phosphate | cytosol | 1.4.3.5 | pdxH | -
ALATA_L2: Alanine transaminase | L-Alanine + Pyridoxal 5'-phosphate -> Pyridoxamine 5'-phosphate + Pyruvate | cytosol | - | ybjU or glyA | -
PYDXPP: Pyridoxal 5-phosphate phosphatase | H2O + Pyridoxal 5'-phosphate -> Phosphate + Pyridoxal | cytosol | 3.1.3.74 | cof or yigL or ybhA | -
PYDXK: Pyridoxal kinase | ATP + Pyridoxal -> ADP + H+ + Pyridoxal 5'-phosphate | cytosol | 2.7.1.35 | pdxY or pdxK | -
PDX5POi: Pyridoxine 5'-phosphate oxidase | O2 + Pyridoxine 5'-phosphate -> Hydrogen peroxide + Pyridoxal 5'-phosphate | cytosol | 1.4.3.5 | pdxH | -
PDXPP: Pyridoxine 5-phosphate phosphatase | H2O + Pyridoxine 5'-phosphate -> Phosphate + Pyridoxine | cytosol | 3.1.3.74 | ybhA | -
PYDXNK: Pyridoxine kinase | ATP + Pyridoxine -> ADP + H+ + Pyridoxine 5'-phosphate | cytosol | 2.7.1.35 | pdxK | -
THZPSN3: Thiazole phosphate synthesis | ATP + Dehydroglycine + 1-deoxy-D-xylulose 5-phosphate + H+ + IscS with bound sulfur + NADPH -> 4-Methyl-5-(2-phosphoethyl)-thiazole + AMP + CO2 + 2 H2O + IscS sulfur acceptor protein + NADP+ + Diphosphate | cytosol | - | yfhO and thiF and thiH and yajK and thiS | -
TMPPP: Thiamine-phosphate diphosphorylase | 2-Methyl-4-amino-5-hydroxymethylpyrimidine diphosphate + 4-Methyl-5-(2-phosphoethyl)-thiazole + H+ -> Diphosphate + Thiamin monophosphate | cytosol | 2.5.1.3 | thiE | -
TMPK: Thiamine-phosphate kinase | ATP + Thiamin monophosphate -> ADP + Thiamine diphosphate | cytosol | 2.7.4.16 | thiL | -
TDP: Thiamin pyrophosphatase | H2O + Thiamine diphosphate -> H+ + Phosphate + Thiamin monophosphate | cytosol | 3.6.1.-, 3.6.1.15 | S1236 | -
ThDPAT: ThDP adenylyl transferase | ADP + H+ + Thiamine diphosphate -> Adenosine thiamine triphosphate + Phosphate | cytosol | 2.7.7 | - | -
ICYSDS: ISC Cysteine desulfuration | L-Cysteine + IscS sulfur acceptor protein -> L-Alanine + IscS with bound sulfur | cytosol | - | yfhO | -
AOXSr2: 8-amino-7-oxononanoate synthase | L-Alanine + Pimeloyl-[acyl-carrier protein] -> 8-Amino-7-oxononanoate + Acyl carrier protein + CO2 | cytosol | 2.3.1.47 | bioF | -
AMAOTr: Adenosylmethionine-8-amino-7-oxononanoate transaminase | 8-Amino-7-oxononanoate + S-Adenosyl-L-methionine <-> S-Adenosyl-4-methylthio-2-oxobutanoate + 7,8-Diaminononanoate | cytosol | 2.6.1.62 | bioA | -
DBTS: Dethiobiotin synthase | ATP + CO2 + 7,8-Diaminononanoate -> ADP + Dethiobiotin + 3 H+ + Phosphate | cytosol | 6.3.3.3 | bioD | -
BTS5: Biotin synthase | [2Fe-2S] iron-sulfur cluster + S-Adenosyl-L-methionine + Dethiobiotin -> [2Fe-1S] desulfurated iron-sulfur cluster + Biotin + 5'-Deoxyadenosine + H+ + L-Methionine | cytosol | - | bioB | -
I2FE2SR: ISC [2Fe-2S] regeneration | [2Fe-1S] desulfurated iron-sulfur cluster + IscS with bound sulfur + IscU scaffold protein -> 4 H+ + IscS sulfur acceptor protein + IscU with bound [2Fe-2S] cluster | cytosol | - | yfhO and S2748 | -
I2FE2SS2: ISC [2Fe-2S] Synthesis II | FADH2 + 2 Fe2+ + 2 IscS with bound sulfur + IscU with bound [2Fe-2S] cluster -> FAD + 6 H+ + 2 IscS sulfur acceptor protein + IscU with two bound [2Fe-2S] clusters | cytosol | - | cyaY and yfhO and S2748 | -
I4FE4SR: ISC [4Fe-4S] Reduction | FADH2 + 2 H+ + IscU with two bound [2Fe-2S] clusters -> FAD + IscU with bound [4Fe-4S] cluster | cytosol | - | S2748 | -
I4FE4ST: ISC [4Fe-4S] Transfer | 4 H+ + IscU with bound [4Fe-4S] cluster -> [4Fe-4S] iron-sulfur cluster + IscU scaffold protein | cytosol | - | yfhF and S2748 | -
LIPOS: Lipoate synthase | [4Fe-4S] iron-sulfur cluster + 2 S-Adenosyl-L-methionine + H+ + NAD+ + Octanoate (protein bound) -> [2Fe-2S] iron-sulfur cluster + 2 5'-Deoxyadenosine + 2 Fe2+ + Lipoate (protein bound) + 2 L-Methionine + NADH | cytosol | - | lipA | -
5DOAN: 5'-deoxyadenosine nuclosidase | 5'-Deoxyadenosine + H2O -> 5'-deoxyribose + Adenine | cytosol | - | pfs | -
FCLT: Ferrochelatase | Fe2+ + Protoporphyrin -> 2 H+ + Protoheme | cytosol | 4.99.1.1 | hemH | -
FESR: Iron-sulfur cluster repair | [3Fe-4S] damaged iron-sulfur cluster + Fe2+ -> [4Fe-4S] iron-sulfur cluster | cytosol | - | ytfE | -
FESD1s: Iron-sulfur cluster damage (peroxide, spontaneous) | 2 [4Fe-4S] iron-sulfur cluster + Hydrogen peroxide + 2 H+ -> 2 [3Fe-4S] damaged iron-sulfur cluster + 2 Iron (Fe3+) + 2 H2O | cytosol | - | thrL | -
FE3Ri: Fe(III) reduction | FADH2 + 2 Iron (Fe3+) -> FAD + 2 Fe2+ + 2 H+ | cytosol | - | ubiB | -
I2FE2SS: ISC [2Fe-2S] Synthesis | FADH2 + 2 Fe2+ + 2 IscS with bound sulfur + IscU scaffold protein -> FAD + 6 H+ + 2 IscS sulfur acceptor protein + IscU with bound [2Fe-2S] cluster | cytosol | - | cyaY and yfhO and S2748 | -
I2FE2ST: ISC [2Fe-2S] Transfer | 4 H+ + IscU with bound [2Fe-2S] cluster -> [2Fe-2S] iron-sulfur cluster + IscU scaffold protein | cytosol | - | yfhF and S2748 | -
S2FE2SS: SUF [2Fe-2S] Synthesis | ATP + FADH2 + 2 Fe2+ + H2O + SufBCD scaffold complex + 2 SufSE with bound sulfur -> ADP + FAD + 7 H+ + Phosphate + SufBCD with bound [2Fe-2S] cluster + 2 SufSE sulfur acceptor complex | cytosol | - | cyaY and ynhE and ynhD and ynhC and ynhA and S1842 | -
S2FE2SS2: SUF [2Fe-2S] Synthesis II | ATP + FADH2 + 2 Fe2+ + H2O + SufBCD with bound [2Fe-2S] cluster + 2 SufSE with bound sulfur -> ADP + FAD + 7 H+ + Phosphate + SufBCD with two bound [2Fe-2S] clusters + 2 SufSE sulfur acceptor complex | cytosol | - | cyaY and ynhE and ynhD and ynhC and ynhA and S1842 | -
S4FE4SR: SUF [4Fe-4S] Reduction | FADH2 + 2 H+ + SufBCD with two bound [2Fe-2S] clusters -> FAD + SufBCD with bound [4Fe-4S] cluster | cytosol | - | ynhE and ynhD and ynhC | -
S4FE4ST: SUF [4Fe-4S] Transfer | 4 H+ + SufBCD with bound [4Fe-4S] cluster -> [4Fe-4S] iron-sulfur cluster + SufBCD scaffold complex | cytosol | - | ydiC and ynhE and ynhD and ynhC | -
FESD2s: Iron-sulfur cluster damage (nitrous oxide, spontaneous) | 2 [4Fe-4S] iron-sulfur cluster + 2 H+ + 2 Nitric oxide -> 2 [3Fe-4S] damaged iron-sulfur cluster + 2 Iron (Fe3+) + H2O + Nitrous oxide | cytosol | - | thrL | -
S2FE2SR: SUF [2Fe-2S] regeneration | [2Fe-1S] desulfurated iron-sulfur cluster + ATP + H2O + SufBCD scaffold complex + SufSE with bound sulfur -> ADP + 5 H+ + Phosphate + SufBCD with bound [2Fe-2S] cluster + SufSE sulfur acceptor complex | cytosol | - | ynhE and ynhD and ynhC and ynhA and S1842 | -
S2FE2ST: SUF [2Fe-2S] Transfer | 4 H+ + SufBCD with bound [2Fe-2S] cluster -> [2Fe-2S] iron-sulfur cluster + SufBCD scaffold complex | cytosol | - | ydiC and ynhE and ynhD and ynhC | -
SCYSDS: SUF Cysteine desulfuration | L-Cysteine + SufSE sulfur acceptor complex -> L-Alanine + SufSE with bound sulfur | cytosol | - | ynhA and S1842 | -
SHCHF: Sirohydrochlorin ferrochelatase | Fe2+ + Sirohydrochlorin -> 3 H+ + Siroheme | cytosol | 4.99.1.4 | cysG | -
MOADSUx: MoaD sulfuration (nadh, assumed) | IscS with bound sulfur + MoaD Protein with bound AMP + NADH -> AMP + IscS sulfur acceptor protein + MoaD Protein with thiocarboxylate + NAD+ | cytosol | - | yfhO and moaD | -
MPTS: Molybdopterin synthase | Cyclic pyranopterin monophosphate + Copper + 2 MoaD Protein with thiocarboxylate -> 5 H+ + 2 MoaD Protein with carboxylate + Molybdopterin | cytosol | - | moaD and moaE | -
MPTSS: Molybdopterin synthase sulfurylase | ATP + H+ + MoaD Protein with carboxylate -> MoaD Protein with bound AMP + Diphosphate | cytosol | - | moeB | -
MPTAT: Molybdopterin adenylyltransferase | ATP + H+ + Molybdopterin -> Adenylated molybdopterin + Diphosphate | cytosol | 2.7.7.75 | mog | -
BWCOS: Tungsten bispterin cofactor synthase | Adenylated molybdopterin + Tungsten binding cofactor -> AMP + Tungsten bispterin cofactor + Copper | cytosol | - | moeA | -
BWCOGDS1: Tungsten bispterin guanine dinucleotide synthase (single GDP) | Tungsten bispterin cofactor + GTP + H+ -> Tungsten bispterin cofactor mono-guanine dinucleotide + Diphosphate | cytosol | - | mobA or (mobA and mobB) | -
BWCOGDS2: Tungsten bispterin guanine dinucleotide synthase | Tungsten bispterin cofactor mono-guanine dinucleotide + GTP + H+ -> Tungsten bispterin cofactor guanine dinucleotide + Diphosphate | cytosol | - | mobA or (mobA and mobB) | -
BMOCOS: Bis-molybdenum cofactor synthase | Molybdenum cofactor + Adenylated molybdopterin -> AMP + Bis-molybdenum cofactor + Copper | cytosol | - | moeA | -
BMOGDS1: Bis-molybdopterin guanine dinucleotide synthase (single GDP) | Bis-molybdenum cofactor + GTP + H+ -> Bis-molybdopterin mono-guanine dinucleotide + Diphosphate | cytosol | - | mobA or (mobA and mobB) | -
BMOGDS2: Bis-molybdopterin guanine dinucleotide synthase | Bis-molybdopterin mono-guanine dinucleotide + GTP + H+ -> Bis-molybdopterin guanine dinucleotide + Diphosphate | cytosol | - | mobA or (mobA and mobB) | -
MOCOS: Molybdenum cofactor synthase | 2 H+ + Molybdate + Adenylated molybdopterin -> AMP + Copper + H2O + Molybdenum cofactor | cytosol | - | moeA | -
MOGDS: Molybdopterin guanine dinucleotide synthase | GTP + H+ + Molybdenum cofactor -> Molybdopterin guanine dinucleotide + Diphosphate | cytosol | - | mobA or (mobA and mobB) | -
WCOS: Tungsten pterin cofactor synthase | 2 H+ + Adenylated molybdopterin + Tungstate -> AMP + Copper + H2O + Tungsten binding cofactor | cytosol | - | moeA | -
THZPSN: Thiazole phosphate synthesis | ATP + L-Cysteine + 1-deoxy-D-xylulose 5-phosphate + L-Tyrosine -> 4-Hydroxy-benzyl alcohol + 4-Methyl-5-(2-phosphoethyl)-thiazole + L-Alanine + AMP + CO2 + H2O + H+ + Diphosphate | cytosol | - | yfhO and thiF and (thiH and thiG) and yajK and thiS | -
GLUTRS: Glutamyl-tRNA synthetase | ATP + L-Glutamate + TRNA (Glu) -> AMP + L-Glutamyl-tRNA(Glu) + Diphosphate | cytosol | 6.1.1.17, 6.1.1.24 | gltX | -
GLUTRR: Glutamyl-tRNA reductase | L-Glutamyl-tRNA(Glu) + H+ + NADPH -> L-Glutamate 1-semialdehyde + NADP+ + TRNA (Glu) | cytosol | 1.2.1.70 | hemA | -
G1SAT: Glutamate-1-semialdehyde aminotransferase | L-Glutamate 1-semialdehyde <-> 5-Amino-4-oxopentanoate | cytosol | 5.4.3.8 | hemL | -
PPBNGS: Porphobilinogen synthase | 2 5-Amino-4-oxopentanoate -> 2 H2O + H+ + Porphobilinogen | cytosol | 4.2.1.24 | hemB | -
HMBS: Hydroxymethylbilane synthase | H2O + 4 Porphobilinogen -> Hydroxymethylbilane + 4 Ammonium | cytosol | 2.5.1.61, 4.3.1.8 | hemC | -
UPP3S: Uroporphyrinogen-III synthase | Hydroxymethylbilane -> H2O + Uroporphyrinogen III | cytosol | 4.2.1.75 | hemD | -
UPP3MT: Uroporphyrinogen methyltransferase | 2 S-Adenosyl-L-methionine + Uroporphyrinogen III -> 2 S-Adenosyl-L-homocysteine + Dihydrosirohydrochlorin + H+ | cytosol | 2.1.1.107 | hemX or cysG | -
SHCHD2: Sirohydrochlorin dehydrogenase (NAD) | Dihydrosirohydrochlorin + NAD+ -> H+ + NADH + Sirohydrochlorin | cytosol | 1.3.1.76 | cysG | -
DSCLCOCH: Sirohydrochlorin cobaltochelatase | Co2+ + Dihydrosirohydrochlorin -> Cobalt-precorrin-2 + 2 H+ | cytosol | 4.99.1.3 | cysG | -
UPPDC1: Uroporphyrinogen decarboxylase (uroporphyrinogen III) | 4 H+ + Uroporphyrinogen III -> 4 CO2 + Coproporphyrinogen III | cytosol | 4.1.1.37 | hemE | -
CPPPGO2: Oxygen Independent coproporphyrinogen-III oxidase | 2 S-Adenosyl-L-methionine + Coproporphyrinogen III -> 2 CO2 + 2 5'-Deoxyadenosine + 2 L-Methionine + Protoporphyrinogen IX | cytosol | 1.3.98.3, 1.3.99.22 | hemN | -
PPPGO: Protoporphyrinogen oxidase (aerobic) | 1.5 O2 + Protoporphyrinogen IX -> 3 H2O + Protoporphyrin | cytosol | 1.3.3.4 | hemG | -
PPPGO3: Protoporphyrinogen oxidase (anaerobic) | 3 Fumarate + Protoporphyrinogen IX -> Protoporphyrin + 3 Succinate | cytosol | 1.3.3.4 | hemG | -
GLUCYS: Gamma-glutamylcysteine synthetase | ATP + L-Cysteine + L-Glutamate -> ADP + Gamma-L-Glutamyl-L-cysteine + H+ + Phosphate | cytosol | 6.3.2.2 | gshA | -
GTHS: Glutathione synthetase | ATP + Gamma-L-Glutamyl-L-cysteine + Glycine -> ADP + Reduced glutathione + H+ + Phosphate | cytosol | 6.3.2.3 | gshB | -
GTHOr: Glutathione oxidoreductase | Oxidized glutathione + H+ + NADPH <-> 2 Reduced glutathione + NADP+ | cytosol | 1.8.1.7 | gor | -
FALGTHLs: Formaldehyde glutathione ligase (spontaneous) | Formaldehyde + Reduced glutathione <-> Hydroxymethylglutathione | cytosol | 4.4.1.22 | thrL | -
OHPBAT: O-Phospho-4-hydroxy-L-threonine:2-oxoglutarate aminotransferase | L-Glutamate + 2-Oxo-3-hydroxy-4-phosphobutanoate <-> 2-Oxoglutarate + O-Phospho-4-hydroxy-L-threonine | cytosol | 2.6.1.52 | serC | -
SEPHCHCS: 2-succinyl-5-enolpyruvyl-6-hydroxy-3-cyclohexene-1-carboxylate synthase | 2-Oxoglutarate + H+ + Isochorismate -> 2-succinyl-5-enolpyruvyl-6-hydroxy-3-cyclohexene-1-carboxylate + CO2 | cytosol | 2.2.1.9 | menD | -
SHCHCS3: 2-succinyl-6-hydroxy-2,4-cyclohexadiene 1-carboxylate synthase | 2-succinyl-5-enolpyruvyl-6-hydroxy-3-cyclohexene-1-carboxylate -> 2-Succinyl-6-hydroxy-2,4-cyclohexadiene-1-carboxylate + Pyruvate | cytosol | 4.2.99.20 | yfbB | -
SUCBZS: O-succinylbenzoate-CoA synthase | 2-Succinyl-6-hydroxy-2,4-cyclohexadiene-1-carboxylate -> H2O + O-Succinylbenzoate | cytosol | 4.2.1.113 | menC | -
SUCBZL: O-succinylbenzoate-CoA ligase | ATP + CoA + O-Succinylbenzoate -> AMP + Diphosphate + O-Succinylbenzoyl-CoA | cytosol | 6.2.1.26 | menE | -
DHNCOAS: 1,4-dihydroxy-2-napthoyl-CoA synthase | H+ + O-Succinylbenzoyl-CoA -> 1,4-dihydroxy-2-napthoyl-CoA + H2O | cytosol | - | menB | -
DHNCOAT: 1,4-dihydroxy-2-napthoyl-CoA thioesterase | 1,4-dihydroxy-2-napthoyl-CoA + H2O -> CoA + 1,4-Dihydroxy-2-naphthoate + H+ | cytosol | - | ybgC | -
NPHS: Naphthoate synthase | O-Succinylbenzoyl-CoA -> CoA + 1,4-Dihydroxy-2-naphthoate | cytosol | 4.1.3.36 | menB | -
4HTHRS: 4-Hydroxy-L-threonine synthase | H2O + O-Phospho-4-hydroxy-L-threonine -> 4-Hydroxy-L-threonine + Phosphate | cytosol | 4.2.3.1 | thrC | -
4HTHRK: 4-Hydroxy-L-threonine kinase | 4-Hydroxy-L-threonine + ATP -> ADP + H+ + O-Phospho-4-hydroxy-L-threonine | cytosol | 2.7.1 | thrB | -
AMPMS2: 4-amino-2-methyl-5-phosphomethylpyrimidine synthetase | 5-amino-1-(5-phospho-D-ribosyl)imidazole + H2O + NAD+ -> 4-Amino-2-methyl-5-phosphomethylpyrimidine + 2 Formate + 3 H+ + NADH | cytosol | - | thiC | -
PMPK: Phosphomethylpyrimidine kinase | 4-Amino-2-methyl-5-phosphomethylpyrimidine + ATP -> 2-Methyl-4-amino-5-hydroxymethylpyrimidine diphosphate + ADP | cytosol | 2.7.4.7 | thiD | -
2MAHMP: 2-Methyl-4-amino-5-hydroxymethylpyrimidine diphosphatase | 2-Methyl-4-amino-5-hydroxymethylpyrimidine diphosphate + H2O -> 4-Amino-2-methyl-5-phosphomethylpyrimidine + H+ + Phosphate | cytosol | - | cof or S1236 | -
CBIAT: Cobinamide adenyltransferase | ATP + Cobinamide + H+ <-> Adenosyl cobinamide + Inorganic triphosphate | cytosol | 2.5.1.17 | btuR | -
CBLAT: Cob(I)alamin adenosyltransferase | ATP + Cob(I)alamin + H+ <-> Adenosylcobalamin + Inorganic triphosphate | cytosol | 2.5.1.17 | btuR | -
ASP1DC: Aspartate 1-decarboxylase | L-Aspartate + H+ -> Beta-Alanine + CO2 | cytosol | 4.1.1.15, 4.1.1.11 | panD | -
PANTS: Pantothenate synthase | Beta-Alanine + ATP + (R)-Pantoate -> AMP + H+ + (R)-Pantothenate + Diphosphate | cytosol | 6.3.2.1 | panC | -
PNTK: Pantothenate kinase | ATP + (R)-Pantothenate -> D-4'-Phosphopantothenate + ADP + H+ | cytosol | 2.7.1.33 | coaA | -
PPNCL2: Phosphopantothenate-cysteine ligase | D-4'-Phosphopantothenate + CTP + L-Cysteine -> N-((R)-4-Phosphopantothenoyl)-L-cysteine + CMP + H+ + Diphosphate | cytosol | 6.3.2.5 | dfp | -
PPCDC: Phosphopantothenoylcysteine decarboxylase | N-((R)-4-Phosphopantothenoyl)-L-cysteine + H+ -> CO2 + Pantetheine 4'-phosphate | cytosol | 4.1.1.36 | dfp | -
PTPATi: Pantetheine-phosphate adenylyltransferase | ATP + H+ + Pantetheine 4'-phosphate -> Dephospho-CoA + Diphosphate | cytosol | 2.7.7.3 | kdtB | -
DPCOAK: Dephospho-CoA kinase | ATP + Dephospho-CoA -> ADP + CoA + H+ | cytosol | 2.7.1.24 | yacE | -
TPRDCOAS: Triphosphoribosyl-dephospho-CoA synthase | ATP + Dephospho-CoA -> 2'-(5''-triphosphoribosyl)-3'-dephospho-CoA + Adenine | cytosol | 2.4.2.52 | citG | -
CHRPL: Chorismate pyruvate lyase | Chorismate -> 4-Hydroxybenzoate + Pyruvate | cytosol | 4.1.3.40 | ubiC | -
DHBSH: 2,3-dihydroxybenzoylserine hydrolase | 2,3-dihydroxybenzoylserine + H2O -> 2,3-Dihydroxybenzoate + L-Serine | cytosol | - | - | -
DHBD: 2,3-dihydro-2,3-dihydroxybenzoate dehydrogenase | 2,3-Dihydro-2,3-dihydroxybenzoate + NAD+ <-> 2,3-Dihydroxybenzoate + H+ + NADH | cytosol | 1.3.1.28 | entA | -
DHBS: 2,3-dihydroxybenzoate adenylate synthase | 2,3-Dihydroxybenzoate + ATP + H+ -> (2,3-Dihydroxybenzoyl)adenylate + Diphosphate | cytosol | 2.7.7.58 | entE | -
ENTCS: Enterochelin synthase | 3 (2,3-Dihydroxybenzoyl)adenylate + 3 L-seryl-AMP -> 6 AMP + Enterochelin + 9 H+ | cytosol | - | entD | -
SERASr: (L-seryl)adenylate synthase | ATP + H+ + L-Serine <-> Diphosphate + L-seryl-AMP | cytosol | - | entF | -
DB4PS: 3,4-Dihydroxy-2-butanone-4-phosphate synthase | D-Ribulose 5-phosphate -> 3,4-dihydroxy-2-butanone 4-phosphate + Formate + H+ | cytosol | 4.1.99.12 | ribB | -
RBFSa: Riboflavin synthase | 4-(1-D-Ribitylamino)-5-aminouracil + 3,4-dihydroxy-2-butanone 4-phosphate -> 6,7-Dimethyl-8-(1-D-ribityl)lumazine + 2 H2O + Phosphate | cytosol | 2.5.1.9, 2.5.1.78 | ribE | -
RBFSb: Riboflavin synthase | 2 6,7-Dimethyl-8-(1-D-ribityl)lumazine -> 4-(1-D-Ribitylamino)-5-aminouracil + Riboflavin | cytosol | 2.5.1.9 | ribH | -
FLVR: Flavin reductase | H+ + NADPH + Riboflavin -> NADP+ + Reduced riboflavin | cytosol | 1.5.1.41, 1.5.1.30 | ubiB or (cysI and cysJ) | -
FLVRx: Flavin reductase (NAD) | H+ + NADH + Riboflavin -> NAD+ + Reduced riboflavin | cytosol | 1.5.1.41, 1.5.1.36 | ubiB | -
RBFK: Riboflavin kinase | ATP + Riboflavin -> ADP + FMN + H+ | cytosol | 2.7.1.26 | ribF | -
FMNAT: FMN adenylyltransferase | ATP + FMN + H+ -> FAD + Diphosphate | cytosol | 2.7.7.2 | ribF | -
FMNRx: FMN reductase | FMN + H+ + NADH -> Reduced FMN + NAD+ | cytosol | 1.5.1.41, 1.5.1.42, 1.5.1.36, 1.5.1.39, 1.5.1.- | ycbP or ubiB | -
FMNRx2: FMN reductase | FMN + H+ + NADPH -> Reduced FMN + NADP+ | cytosol | 1.5.1.38, 1.5.1.39, 1.5.1.- | ubiB or ycbP or (cysI and cysJ) | -
CPMPS: Cyclic pyranopterin monophosphate synthase | GTP + H2O -> Cyclic pyranopterin monophosphate + Diphosphate | cytosol | 4.1.99.18 | moaA and moaC | -
DXYLK: 1-Deoxy-D-xylulose kinase | ATP + 1-deoxy-D-xylulose -> ADP + 1-deoxy-D-xylulose 5-phosphate + H+ | cytosol | 2.7.1 | xylB | -
E4PD: Erythrose 4-phosphate dehydrogenase | D-Erythrose 4-phosphate + H2O + NAD+ <-> 4-Phospho-D-erythronate + 2 H+ + NADH | cytosol | 1.2.1.72 | epd or gapA | -
PERD: Erythronate 4-phosphate (4per) dehydrogenase | 4-Phospho-D-erythronate + NAD+ <-> H+ + NADH + 2-Oxo-3-hydroxy-4-phosphobutanoate | cytosol | 1.1.1.290 | pdxB | -
FADRx_copy1: FAD reductase | FAD + H+ + NADH -> FADH2 + NAD+ | cytosol | 1.5.1.37, 1.5.1.36, 1.5.1.45 | ubiB | -
FADRx2: FAD reductase | FAD + H+ + NADPH -> FADH2 + NADP+ | cytosol | 1.5.1.45, 1.5.1.30 | cysI and cysJ | -
GTHRDHpp: Glutathione hydralase (periplasmic) | Reduced glutathione + H2O -> Cys Gly + L-Glutamate | periplasm | 3.4.19.13 | ggt | -
GTPCI: GTP cyclohydrolase I | GTP + H2O -> 2-Amino-4-hydroxy-6-(erythro-1,2,3-trihydroxypropyl)dihydropteridine triphosphate + Formate + H+ | cytosol | 3.5.4.16 | folE | -
DHPTPE: Dihydroneopterin triphosphate 2'-epimerase | 2-Amino-4-hydroxy-6-(erythro-1,2,3-trihydroxypropyl)dihydropteridine triphosphate <-> Dihydromonapterin-triphosphate | cytosol | 5.1.99. | folX | -
CPH4S: 6-carboxy-5,6,7,8-tetrahydropterin synthase | 2-Amino-4-hydroxy-6-(erythro-1,2,3-trihydroxypropyl)dihydropteridine triphosphate + H2O -> Acetaldehyde + 6-carboxy-5,6,7,8-tetrahydropterin + H+ + Inorganic triphosphate | cytosol | 4.1.2.50 | ygcM | -
CDGS: 7-deaza-7-carboxyguanine synthase | 6-carboxy-5,6,7,8-tetrahydropterin + H+ -> 7-deaza-7-carboxyguanine + Ammonium | cytosol | 4.3.99.3 | - | -
CCGS: 7-cyano-7-carbaguanine synthase | ATP + 7-deaza-7-carboxyguanine + Ammonium -> ADP + H2O + H+ + Phosphate + 7-cyano-7-carbaguanine | cytosol | 6.3.4.20 | ybaX | -
CDGR: 7-cyano-7-deazaguanine reductase | 3 H+ + 2 NADPH + 7-cyano-7-carbaguanine -> 2 NADP+ + 7-aminomethyl-7-deazaguanine | cytosol | 1.7.1.13 | yqcD | -
DNTPPA: Dihydroneopterin triphosphate pyrophosphatase | 2-Amino-4-hydroxy-6-(erythro-1,2,3-trihydroxypropyl)dihydropteridine triphosphate + H2O -> Dihydroneopterin monophosphate + H+ + Diphosphate | cytosol | 3.6.1.67 | mutT or ntpA | -
DNMPPA: Dihydroneopterin monophosphate dephosphorylase | Dihydroneopterin monophosphate + H2O -> Dihydroneopterin + Phosphate | cytosol | 3.6.1.- | - | -
DHNPA2r: Dihydroneopterin aldolase reversible | Dihydroneopterin <-> 6-hydroxymethyl dihydropterin + Glycolaldehyde | cytosol | 4.1.2.25 | ygiG | -
HPPK2: 6-hydroxymethyl-dihydropterin pyrophosphokinase | 6-hydroxymethyl dihydropterin + ATP -> 6-hydroxymethyl-dihydropterin pyrophosphate + AMP + H+ | cytosol | 2.7.6.3 | folK | -
DHNPTE: Dihydroneopterin epimerase | Dihydroneopterin <-> Dihydromonapterin | cytosol | - | ygiG | -
DHMPTR: Dihydromonapterin reductase | Dihydromonapterin + H+ + NADPH -> NADP+ + Tetrahydromonapterin | cytosol | - | ydgB | -
GTPCII2: GTP cyclohydrolase II (25drapp) | GTP + 3 H2O -> 2,5-Diamino-6-(ribosylamino)-4-(3H)-pyrimidinone 5'-phosphate + Formate + 2 H+ + Diphosphate | cytosol | 3.5.4.25 | ribA | -
DHPPDA2: Diaminohydroxyphosphoribosylaminopryrimidine deaminase (25drapp) | 2,5-Diamino-6-(ribosylamino)-4-(3H)-pyrimidinone 5'-phosphate + H2O + H+ -> 5-Amino-6-(5'-phosphoribosylamino)uracil + Ammonium | cytosol | 3.5.4.26 | ribD | -
APRAUR: 5-amino-6-(5-phosphoribosylamino)uracil reductase | 5-Amino-6-(5'-phosphoribosylamino)uracil + H+ + NADPH -> 5-Amino-6-(5'-phosphoribitylamino)uracil + NADP+ | cytosol | 1.1.1.193 | ribD | -
PMDPHT: Pyrimidine phosphatase | 5-Amino-6-(5'-phosphoribitylamino)uracil + H2O -> 4-(1-D-Ribitylamino)-5-aminouracil + Phosphate | cytosol | 3.1.3.104, 3.1.3.- | - | -
GTPDPK: GTP diphosphokinase | ATP + GTP -> AMP + Guanosine 3'-diphosphate 5'-triphosphate + H+ | cytosol | 2.7.6.5 | relA | -
GTPDPDP: Guanosine-5'-triphosphate,3'-diphosphate diphosphatase | Guanosine 3'-diphosphate 5'-triphosphate + H2O -> H+ + Phosphate + Guanosine 3',5'-bis(diphosphate) | cytosol | 3.6.1.40, 3.6.1.11 | gppA | -
PPGPPDP: Guanosine-3',5'-bis(diphosphate) 3'-diphosphatase | H2O + Guanosine 3',5'-bis(diphosphate) -> GDP + Diphosphate | cytosol | 3.1.7.2 | spoT | -
GDPTPDP: Guanosine 3'-diphosphate 5'-triphosphate 3'-diphosphatase | Guanosine 3'-diphosphate 5'-triphosphate + H2O -> GTP + Diphosphate | cytosol | 3.1.7.2 | spoT | -
HETZK: Hydroxyethylthiazole kinase | 4-Methyl-5-(2-hydroxyethyl)-thiazole + ATP -> 4-Methyl-5-(2-phosphoethyl)-thiazole + ADP + H+ | cytosol | 2.7.1.50 | thiM | -
GDPDPK: GDP diphosphokinase | ATP + GDP -> AMP + H+ + Guanosine 3',5'-bis(diphosphate) | cytosol | 2.7.6.5 | relA or spoT | -
HMPK1: Hydroxymethylpyrimidine kinase (ATP) | 4-Amino-5-hydroxymethyl-2-methylpyrimidine + ATP -> 4-Amino-2-methyl-5-phosphomethylpyrimidine + ADP + H+ | cytosol | 2.7.1.49 | thiD or pdxK | -
ICHORS: Isochorismate synthase | Chorismate <-> Isochorismate | cytosol | 5.4.4.2 | menF | -
ICHORT: Isochorismatase | H2O + Isochorismate -> 2,3-Dihydro-2,3-dihydroxybenzoate + Pyruvate | cytosol | 3.3.2.1 | entB | -
LIPOCT: Lipoyl(octanoyl) transferase | H+ + Octanoyl-ACP (n-C8:0ACP) -> Acyl carrier protein + Octanoate (protein bound) | cytosol | - | lipB | -
MALCOAMT: Malonyl-CoA methyltransferase | S-Adenosyl-L-methionine + Malonyl CoA -> S-Adenosyl-L-homocysteine + Malonyl-CoA methyl ester | cytosol | - | bioC | -
OGMEACPS: 3-Oxo-glutaryl-[ACP] methyl ester synthase | H+ + Malonyl-[acyl-carrier protein] + Malonyl-CoA methyl ester -> CO2 + CoA + 3-Oxo-glutaryl-[acyl-carrier protein] methyl ester | cytosol | - | fabH | -
OGMEACPR: 3-Oxo-glutaryl-[ACP] methyl ester reductase | H+ + NADPH + 3-Oxo-glutaryl-[acyl-carrier protein] methyl ester -> 3-Hydroxyglutaryl-[acyl-carrier protein] methyl ester + NADP+ | cytosol | - | fabG | -
OGMEACPD: 3-Oxo-glutaryl-[ACP] methyl ester dehydratase | 3-Hydroxyglutaryl-[acyl-carrier protein] methyl ester -> Enoylglutaryl-[acyl-carrier protein] methyl ester + H2O | cytosol | 4.2.1.59 | fabZ | -
EGMEACPR: Enoylglutaryl-[ACP] methyl ester reductase | Enoylglutaryl-[acyl-carrier protein] methyl ester + H+ + NADPH -> Glutaryl-[acyl-carrier protein] methyl ester + NADP+ | cytosol | 1.3.1.10 | fabI | -
OPMEACPS: 3-Oxo-pimeloyl-[ACP] methyl ester synthase | Glutaryl-[acyl-carrier protein] methyl ester + H+ + Malonyl-[acyl-carrier protein] -> Acyl carrier protein + CO2 + 3-Oxo-pimeloyl-[acyl-carrier protein] methyl ester | cytosol | - | fabB | -
OPMEACPR: 3-Oxo-pimeloyl-[ACP] methyl ester reductase | H+ + NADPH + 3-Oxo-pimeloyl-[acyl-carrier protein] methyl ester -> 3-Hydroxypimeloyl-[acyl-carrier protein] methyl ester + NADP+ | cytosol | - | fabG | -
OPMEACPD: 3-Oxo-pimeloyl-[ACP] methyl ester dehydratase | 3-Hydroxypimeloyl-[acyl-carrier protein] methyl ester -> Enoylpimeloyl-[acyl-carrier protein] methyl ester + H2O | cytosol | 4.2.1.59 | fabZ | -
EPMEACPR: Enoylpimeloyl-[ACP] methyl ester reductase | Enoylpimeloyl-[acyl-carrier protein] methyl ester + H+ + NADPH -> NADP+ + Pimeloyl-[acyl-carrier protein] methyl ester | cytosol | 1.3.1.10 | fabI | -
PMEACPE: Pimeloyl-[ACP] methyl ester esterase | H2O + Pimeloyl-[acyl-carrier protein] methyl ester -> Methanol + Pimeloyl-[acyl-carrier protein] | cytosol | 3.1.1.85 | bioH | -
NADN: NAD nucleosidase | H2O + NAD+ -> ADPribose + H+ + Nicotinamide | cytosol | 3.5.1.-, 3.2.2.5, 3.2.2.6 | - | -
NNAM: Nicotinamidase | H2O + Nicotinamide -> Nicotinate + Ammonium | cytosol | 3.5.1.19 | ydjB | -
NAMNPP: Nicotinic acid mononucleotide pyrophosphorylase | ATP + H2O + Nicotinate + 5-Phospho-alpha-D-ribose 1-diphosphate -> ADP + Nicotinate D-ribonucleotide + Phosphate + Diphosphate | cytosol | 6.3.4.21 | pncB | -
NNDMBRT: Nicotinate-nucleotide dimethylbenzimidazole phosphoribosyltransferase | 5,6-Dimethylbenzimidazole + Nicotinate D-ribonucleotide -> N1-(5-Phospho-alpha-D-ribosyl)-5,6-dimethylbenzimidazole + H+ + Nicotinate | cytosol | 2.4.2.21 | cobT | -
RZ5PP: Alpha-ribazole 5-phosphate phosphatase | N1-(5-Phospho-alpha-D-ribosyl)-5,6-dimethylbenzimidazole + H2O -> Phosphate + N1-(alpha-D-ribosyl)-5,6-dimethylbenzimidazole | cytosol | 3.1.3.73 | phpB | -
ADOCBLS: Adenosylcobalamin 5'-phosphate synthase | Adenosine-GDP-cobinamide + N1-(alpha-D-ribosyl)-5,6-dimethylbenzimidazole -> Adenosylcobalamin + GMP + H+ | cytosol | 2.7.8.26 | cobS | -
ADOCBLPS: Adenosylcobalamin phosphate synthase | N1-(5-Phospho-alpha-D-ribosyl)-5,6-dimethylbenzimidazole + Adenosine-GDP-cobinamide -> Adenosylcobalamin-phosphate + GMP + H+ | cytosol | - | cobS | -
ADOCBLPP: Adenosylcobalamin phosphate phosphatase | Adenosylcobalamin-phosphate [cytosol] + H2O [periplasm] -> Adenosylcobalamin [cytosol] + Phosphate [periplasm] | several | - | phpB | -
NADPPPS: NADP phosphatase | H2O + NADP+ -> NAD+ + Phosphate | cytosol | 3.1.3.2, 3.1.3.-, 3.1.3.1 | - | -
NADS1: NAD synthase (nh3) | ATP + Deamino-NAD+ + Ammonium -> AMP + H+ + NAD+ + Diphosphate | cytosol | 6.3.5.1, 6.3.1.5 | nadE | -
MOHMT: 3-methyl-2-oxobutanoate hydroxymethyltransferase | 3-Methyl-2-oxobutanoate + H2O + 5,10-Methylenetetrahydrofolate -> 2-Dehydropantoate + 5,6,7,8-Tetrahydrofolate | cytosol | 2.1.2.11 | panB | -
DPR: 2-dehydropantoate 2-reductase | 2-Dehydropantoate + H+ + NADPH -> NADP+ + (R)-Pantoate | cytosol | 1.1.1.169 | apbA or ilvC | -
NADDP: NAD diphosphatase | H2O + NAD+ -> AMP + 2 H+ + NMN | cytosol | 3.6.1.22, 3.6.1.9 | yjaD or lig | -
NMNAT: Nicotinamide-nucleotide adenylyltransferase | ATP + H+ + NMN -> NAD+ + Diphosphate | cytosol | 2.7.7.18, 2.7.7.1 | nadR or ybeN | -
NMNDA: Nicotinamide-nucleotide amidase | H2O + NMN -> Ammonium + Nicotinate D-ribonucleotide | cytosol | 3.5.1.42 | - | -
NMNN: NMN nucleosidase | H2O + NMN -> H+ + Nicotinamide + Alpha-D-Ribose 5-phosphate | cytosol | 3.2.2.14 | - | -
NADK: NAD kinase | ATP + NAD+ -> ADP + H+ + NADP+ | cytosol | 2.7.1.23 | yfjB | -
QULNS: Quinolinate synthase | Dihydroxyacetone phosphate + Iminoaspartate -> 2 H2O + Phosphate + Quinolinate | cytosol | 2.5.1.72 | nadA | -
NNDPR: Nicotinate-nucleotide diphosphorylase (carboxylating) | 2 H+ + 5-Phospho-alpha-D-ribose 1-diphosphate + Quinolinate -> CO2 + Nicotinate D-ribonucleotide + Diphosphate | cytosol | 2.4.2.19 | nadC | -
TMK: Thiamine kinase | ATP + Thiamin -> ADP + H+ + Thiamin monophosphate | cytosol | 2.7.1.89 | ycfN | -
TYRL: Tyrosine lyase | S-Adenosyl-L-methionine + NADPH + L-Tyrosine -> P-Cresol + 5'-Deoxyadenosine + Dehydroglycine + H+ + L-Methionine + NADP+ | cytosol | 4.1.99.19 | thiG | -
BSORx: Biotin sulfoxide reductase | D-biotin d-sulfoxide + H+ + NADH -> Biotin + H2O + NAD+ | cytosol | - | bisC | -
NMNR: Nmn hydrolysis | H2O + NMN -> Phosphate + N Ribosylnicotinamide | extracellular space | 3.1.3.5, 3.1.3.- | ygcM | -
RNMK: Ribosylnicotinamide kinase | ATP + N Ribosylnicotinamide -> ADP + H+ + NMN | cytosol | 2.7.1.22 | nadR | -
BSORy: Biotin sulfoxide reductase | D-biotin d-sulfoxide + H+ + NADPH -> Biotin + H2O + NADP+ | cytosol | 1.-.-.- | bisC | -

Genes: cof, S1236, thrC, pfs, yhhU, acpS, pabC, pabA, pabB, cobS, bioA, ubiE, thiC, bioF, ribD, glyA, ybjU, mobA, mobB, moeA, btuR, ybaX, panD, yqcD, ychB, ubiC, bioB, entA, entE, ydgB, folA, folC, menA, menB, ybgC, ygiG, folP, folX, ispA, lytB, ubiG, ygcM, ribB, bioD, mutT, ntpA, moaA, moaC, yacE, hemN, apbA, ilvC, fabI, yaeM, dxs, xylB, epd, gapA, ubiB, cysI, cysJ, hemH, entD, hemL, ytfE, ribF, ycbP, hemA, gor, ggt, gltX, gshB, folE, ribA, gppA, relA, ubiA, cyoE, thiM, spoT, folK, hemC, thiD, pdxK, yfhO, S2748, cyaY, yfhF, menF, entB, S3074, lipB, lipA, fldB, gcpE, fldA, ygbB, bioC, ygbP, nadE, pncB, moaD, panB, mog, moaE, moeB, gshA, nadR, ybeN, yjaD, lig, ydjB, cobT, nadC, yfjB, fabZ, fabG, fabB, panC, pdxH, pdxA, pdxJ, ybhA, pdxB, bioH, coaA, hemB, dfp, kdtB, hemG, pdxY, yigL, nadA, ribE, ribH, ynhA, S1842, menD, entF, phpB, ynhE, ynhD, ynhC, ydiC, yfbB, cysG, ispB, menE, menC, fabH, serC, yleB, ycfN, thiL, thiE, citG, ubiH, thiF, thiH, yajK, thiS, yigC, ubiX, yigR, thiG, hemX, hemD, hemE, yaeS, bisC, thrB, thrL